2-nitrophenylacetic acid
Homo sapiens, Comparative Toxicogenomics Database, MeSH C119971

Interactions in context:
- CES1 protein results in increased hydrolysis of 2-nitrophenylacetic acid (PMID 23123248)
- CES2 protein results in increased hydrolysis of 2-nitrophenylacetic acid (PMID 23123248)
